Possible Homo sapiens genes, matched automatically to the figure's text: PDK1, PTEN, ULK1, TSC1, TSC2, RHEB

Caption: PI3K-mTOR autophagy pathway utilizes PIP3 lipid signaling. PI3K converts the lipid PIP2 to PIP3. PIP3 mediates the phosphorylation of PDK1 causing the activation of AKT. AKT inhibits the activation of the TSC1/2 complex by phosphorylating TSC2. The inhibition of the TSC1/2 complex results in inhibition of Rheb GTPase which in turn activates mTORC1. MTORC1 inhibits the activation of the ULK activation complex leading to an inhibition of autophagy. Inversely, phosphatase activity of PTEN converts PIP3 to PIP2 which suppresses the activation of PDK1 and downstream AKT. Inhibited AKT cannot suppress the TSC1/2 complex allowing Rheb GTPase to remain active. An active Rheb results in inhibition of mTORC1 and an activation of the ULK1 complex
Paper: Signaling and other functions of lipids in autophagy: a review. Alejandro Soto-Avellaneda, et al. Lipids Health Dis. 2020;19:214. PMC7525950, Fig. 2
Pathway figure: PI3K-mTOR autophagy pathway utilizes PIP3 lipid signaling
